N-(3-oxododecanoyl)homoserine lactone
Rattus norvegicus, Comparative Toxicogenomics Database, MeSH C109860

Effects on cell and tissue processes:
- N-(3-oxododecanoyl)homoserine lactone inhibits the reaction [Hydrogen Peroxide affects calcium ion homeostasis], in Thymus Gland, Cells, Cultured (PMID 30779908)
- N-(3-oxododecanoyl)homoserine lactone promotes the reaction [Hydrogen Peroxide results in increased cell death], in Thymus Gland, Cells, Cultured (PMID 30779908)
- [N-(3-oxododecanoyl)homoserine lactone results in increased susceptibility to Hydrogen Peroxide] which results in increased cell death, in Thymus Gland, Cells, Cultured (PMID 30779908)
- N-(3-oxododecanoyl)homoserine lactone affects cellular zinc ion homeostasis, in Thymus Gland, Cells, Cultured (PMID 29223568)
- N-(3-oxododecanoyl)homoserine lactone results in increased glutathione biosynthetic process, in Thymus Gland, Cells, Cultured (PMID 29223568)
- N-(3-oxododecanoyl)homoserine lactone results in increased membrane hyperpolarization, in Thymocytes (PMID 29427588)
- Potassium Chloride inhibits the reaction [N-(3-oxododecanoyl)homoserine lactone results in increased membrane hyperpolarization], in Thymocytes (PMID 29427588)
- Quinine inhibits the reaction [N-(3-oxododecanoyl)homoserine lactone results in increased membrane hyperpolarization], in Thymocytes (PMID 29427588)
- N-(3-oxododecanoyl)homoserine lactone results in increased monoatomic ion transmembrane transport, in Thymocytes (PMID 29427588)
- N-(3-oxododecanoyl)homoserine lactone results in increased superoxide anion generation, in Thymus Gland, Cells, Cultured (PMID 29223568)
- N-(3-oxododecanoyl)homoserine lactone promotes the reaction [Hydrogen Peroxide affects zinc ion homeostasis], in Thymus Gland, Cells, Cultured (PMID 30779908)
- N-(3-oxododecanoyl)homoserine lactone results in increased zinc ion import across plasma membrane, in Thymus Gland, Cells, Cultured (PMID 29223568)
- Pentetic Acid inhibits the reaction [N-(3-oxododecanoyl)homoserine lactone results in increased zinc ion import across plasma membrane], in Thymus Gland, Cells, Cultured (PMID 29223568)
